TRPA1 activation, TRPA1 Receptor
Key event 1215, AOP-Wiki

Level of organisation: Molecular
Cell type: neuron
Component: process signaling (GO:0023052), object transient receptor potential cation channel TRPV1 (PR:000001065), action increased
Downstream events: Opening of calcium channel, Calcium influx; Increase, Inflammation

Part of:
- Volatile Organic Chemicals Activate TRPA1 Receptor to Induce Sensory Pulmonary Irritation (AOP 196, as molecular initiating event)
- Activation of Transient Receptor Potential A1 (TRPA1) Leading to Pulmonary Fibrosis (AOP 655, as molecular initiating event)